Glycolysis in Wolbachia sp. subsp. Brugia malayi (strain TRS)

Class: Carbohydrate degradation

Sub-pathway: D-glyceraldehyde 3-phosphate from glycerone phosphate
Step 1 of 1: Triosephosphate isomerase, gene tpiA (Wbm0408), UniProt Q5GSM8, EC 5.3.1.1
  D-glyceraldehyde 3-phosphate = dihydroxyacetone phosphate [RHEA:18585]
  Location: Cytoplasm
  Evidence for the pathway: by sequence model

Sub-pathway: pyruvate from D-glyceraldehyde 3-phosphate
Step 2 of 5: Phosphoglycerate kinase, gene pgk (Wbm0684), UniProt Q5GRV2, EC 2.7.2.3
  (2R)-3-phosphoglycerate + ATP = (2R)-3-phospho-glyceroyl phosphate + ADP [RHEA:14801]
  Location: Cytoplasm
  Evidence for the pathway: by sequence model
Step 3 of 5: 2,3-bisphosphoglycerate-independent phosphoglycerate mutase, gene gpmI (Wbm0403), UniProt Q5GSN3, EC 5.4.2.12
  (2R)-2-phosphoglycerate = (2R)-3-phosphoglycerate [RHEA:15901]
  Cofactors: Mn(2+)
  Evidence for the pathway: by sequence model
Step 4 of 5: Enolase, gene eno (Wbm0119), UniProt Q5GTG4, EC 4.2.1.11
  (2R)-2-phosphoglycerate = phosphoenolpyruvate + H2O [RHEA:10164]
  Cofactors: Mg(2+)
  Location: Cytoplasm. Secreted. Cell surface
  Function: Catalyzes the reversible conversion of 2-phosphoglycerate (2-PG) into phosphoenolpyruvate (PEP). It is essential for the degradation of carbohydrates via glycolysis.
  Evidence for the pathway: by sequence model
